Relations of Homo sapiens UGT2B11 in KEGG, through Pathway Commons
Pathway Commons derived these pairs by rule from the database's reactions. Any PMIDs belong to those reactions, and may not test the pair.

UGT2B11 catalyses a step that follows the step catalysed by ENTPD3; EXTL3; GBGT1; GCNT3; GCNT4; PLOD3; PNPT1.
UGT2B11 catalyses a step that precedes the step catalysed by AK3; ENTPD3; ENTPD5; EXTL3; GBGT1; GCNT3; GCNT4; PLOD3; PNPT1.